Reaction: triethanolamine = diethanolamine + acetaldehyde
Mass and charge balanced.

The same reaction in each source database:
- KEGG: Triethanolamine <=> Diethanolamine + Acetaldehyde
- ModelSEED: Trolamine = Acetaldehyde + Diethanolamine

Names: triethanolamine diethanolamine-lyase (acetaldehyde-forming); R05382; Triethanolamine Diethanolamine-lyase
EC numbers: 4.3.3.-
Source identifiers: KEGG R05382, ModelSEED rxn03683
MetaNetX MNXR109531
